streptothricin D acid (cpd23552) in ModelSEED biochemistry

formula C31H65N12O11, charge 5, mass 776.0; SMILES NC(=O)O[C@@H]1[C@@H](O)[C@@H](NC(=O)CC([NH3+])CCCNC(=O)CC([NH3+])CCCNC(=O)CC([NH3+])CCC[NH3+])[C@H](NC2=[NH+]C(C(O)C[NH3+])C(C(=O)[O-])N2)O[C@@H]1CO; InChIKey DLWGZGTWTREZQM-RMZZIURSSA-S

MetaCyc CPD-12721

Formed in:
- H2O [inside] + ATP [inside] + streptothricin D acid [inside] => ADP [inside] + Phosphate [inside] + H+ [inside] + streptothricin D acid [outside] (rxn18713, EC 3.6.3.44)
Consumed in:
- streptothricin D acid => H2O + streptothricin D (rxn22106, EC 3.5.2.-)